Regulon: nsrR regulon
Organism: Streptomyces coelicolor A3(2)
Source: Abasy Atlas
Regulator gene: SCO7427

Repressed targets (3):
- SCO7428: strong evidence
- SCO7094: strong evidence
- nsrR (SCO7427): strong evidence
